ftsA to ftsZ operon
Bacillus subtilis 168, SubtiWiki

Genes in order:
1. ftsA (BSU_15280): cell division protein, member of the divisome
2. ftsZ (BSU_15290): cell-division initiation protein (septum formation), member of the divisome

Sigma factor: sigA, sigH
Activated by: walR
